Curated chemical-gene interactions, Comparative Toxicogenomics Database
Organism: Apis mellifera

The compound results in decreased expression of mRNA:
- BSK, DSCAM, PHTM, VG (PMID 22212860)

The compound results in increased expression of mRNA:
- PKA-C1, PKA-R1 (PMID 22212860)

Compound: Thymol (MeSH D013943)
